Relations of Homo sapiens 3-phosphonato-D-glycerate(3-) in HumanCyc, through Pathway Commons
These relations were computed from reaction records, so a cited paper may support only one of the underlying steps.

3-phosphonato-D-glycerate(3-) is produced from 2,3-bisphosphonato-D-glycerate(5-) [PMID 15949708, 17052986]; D-glycerate [PMID 216417, 2537226, 6252205, 16753811, 20949620]; alpha-D-glucose 1-phosphate(2-).